MCUB (Homo sapiens): relations recorded in HumanCyc
The pairs below are inferred automatically from reactions and complexes. Any citations are for those, not for the pair itself.

MCUB controls transport of the chemical calcium(2+) [PMID 7399049, 20693986, 21685886, 21685888, 23101630, 23409044 and 10 more].
MCUB is in a complex with MCU [PMID 14681455, 24231807, 31533452, 32093523, 32315830]; MICU1 [PMID 14681455, 24231807, 31533452, 32093523, 32315830]; MICU2 [PMID 14681455, 24231807, 31533452, 32093523, 32315830]; SMDT1 [PMID 14681455, 24231807, 31533452, 32093523, 32315830].